# Eucalyptol (USP)
KEGG drug D04115
Also called: Cineole

Properties:
- Formula: C10H18O
- Exact mass: 154.1358
- Mol weight: 154.25

Efficacy:
- Pharmaceutic aid (perfume)

Classification:
- Anatomical Therapeutic Chemical (ATC) classification > R RESPIRATORY SYSTEM > R05 COUGH AND COLD PREPARATIONS > R05C EXPECTORANTS, EXCL. COMBINATIONS WITH COUGH SUPPRESSANTS > R05CA Expectorants > R05CA13 Cineole

Comment:
- Same as: C09844
- ATC code: R05CA13

Cross-references:
- CAS: 470-82-6
- PubChem: 47206063
- ChEBI: 27961
- PDB-CCD: CNL[PDBj]
- LigandBox: D04115
- NIKKAJI: J3.281F
